MNXR122730: RXN-9238.c

Reaction: CO2 (MNXM13) + 2-all-trans-nonaprenylphenol (MNXM6743) = H(+) (MNXM1) + 4-hydroxy-3-(all-trans-nonaprenyl)benzoate (MNXM733462)
Mass and charge balanced.
Compounds:
- CO2 (MNXM13; chebi:16526), CO2, charge 0, SMILES O=C=O
- 2-all-trans-nonaprenylphenol (MNXM6743; chebi:84510), C51H78O, charge 0, SMILES CC(C)=CCC/C(C)=C/CC/C(C)=C/CC/C(C)=C/CC/C(C)=C/CC/C(C)=C/CC/C(C)=C/CC/C(C)=C/CC/C(C)=C/CC1=CC=CC=C1O
- H(+) (MNXM1; mnx:PROTON), H, charge 1, SMILES [H+]
- 4-hydroxy-3-(all-trans-nonaprenyl)benzoate (MNXM733462; chebi:84502), C52H77O3, charge -1, SMILES CC(C)=CCC/C(C)=C/CC/C(C)=C/CC/C(C)=C/CC/C(C)=C/CC/C(C)=C/CC/C(C)=C/CC/C(C)=C/CC/C(C)=C/CC1=CC(C(=O)[O-])=CC=C1O
EC numbers: 4.1.1.-; 4.1.1.98 (4-hydroxy-3-polyprenylbenzoate decarboxylase)

The same reaction in each source database:
- MetaCyc RXN-9238: 4-hydroxy-3-nonaprenylbenzoate + H+ => 2-nonaprenylphenol + CO2
- Rhea 44576: 4-hydroxy-3-(all-trans-nonaprenyl)benzoate + H(+) = 2-all-trans-nonaprenylphenol + CO2
- ModelSEED rxn13044 (RXN-9238.c; Phenylacrylic acid decarboxylase): H+ + Nonaprenyl-4-hydroxybenzoate = CO2 + 2-nonaprenylphenol
